Mazindol
organism not stated, Comparative Toxicogenomics Database, MeSH D008454

Mazindol results in decreased activity of protein:
- SLC6A3 (PMID 18206288)
